Causal activity model. Organism: Homo sapiens.

1. ubiquitin-like ligase-substrate adaptor activity, enabled by FBXO24 [PMID 25582197]
   input: NME1 [PMID 25582197]
   occurs in: nucleus [PMID 38735474]
   part of: SCF-dependent proteasomal ubiquitin-dependent protein catabolic process [PMID 25582197]
   provides input for step 3 (RBX1 ubiquitin protein ligase activity) [PMID 25582197]
2. acetyltransferase activity, enabled by KAT2A [PMID 25582197]
   input: NME1 [PMID 25582197]
   occurs in: nucleus [PMID 11564863]
   part of: negative regulation of SCF-dependent proteasomal ubiquitin-dependent catabolic process [PMID 25582197]
   removes input for (-) step 3 (RBX1 ubiquitin protein ligase activity) [PMID 25582197]
3. ubiquitin protein ligase activity, enabled by RBX1 [PMID 11027288]
   input: NME1 [PMID 25582197]
   occurs in: nucleus [PMID 11027288]
   part of: SCF-dependent proteasomal ubiquitin-dependent protein catabolic process [PMID 22017875]
   directly negatively regulates (-) step 4 (NME1 3'-5'-DNA exonuclease activity) [PMID 11027288]
4. 3'-5'-DNA exonuclease activity, enabled by NME1 [PMID 14960567]
   occurs in: nucleus [PMID 16313181]
   part of: nucleoside triphosphate biosynthetic process [PMID 19956735]

Gene products: FBXO24, KAT2A, NME1, RBX1

Model: FBXO24-mediated degradation of NME1(Human)